# Sarin
KEGG compound C11764

## Properties
Formula: C4H10FO2P
Exact mass: 140.0402
Mol weight: 140.09

## Cross-references
CAS: 107-44-8
PubChem: 13928
ChEBI: 75701
NIKKAJI: J5.059H
